Weakened, Colony
Key event 1107, AOP-Wiki

Level of organisation: Population
Component: process colony collapse (D056631), action increased
Upstream events: Abnormal, Foraging activity and behavior; impaired, Hive thermoregulation; Abnormal, Role change within caste; Increase, Mitochondrial dysfunction; Increased, Deformed Wing Virus levels
Downstream events: Death/Failure, Colony

Part of:
- Nicotinic acetylcholine receptor activation contributes to abnormal foraging and leads to colony death/failure 1 (AOP 77, as key event)
- Nicotinic acetylcholine receptor activation contributes to impaired hive thermoregulation and leads to colony loss/failure (AOP 79, as key event)
- Nicotinic acetylcholine receptor activation contributes to abnormal foraging and leads to colony loss/failure (AOP 87, as key event)
- Nicotinic acetylcholine receptor activation contributes to abnormal foraging and leads to colony loss/failure via abnormal role change within caste (AOP 88, as key event)
- Nicotinic acetylcholine receptor activation followed by desensitization contributes to abnormal foraging and directly leads to colony loss/failure (AOP 89, as key event)
- Nicotinic acetylcholine receptor activation contributes to mitochondrial dysfunction and leads to colony loss/failure (AOP 178, as key event)
- Varroa mite infestation increases virus levels leading to colony loss/failure (AOP 179, as key event)
- Varroa mite infestation contributes to abnormal foraging leading to colony loss/failure (AOP 180, as key event)
- Weather event contributes to colony loss/failure (AOP 181, as key event)
- Weather event contributes abnormal foraging leading to colony loss/failure (AOP 182, as key event)
- Nosema infection increases energetic demands leading to colony loss/failure (AOP 183, as key event)
- Nosema infection causes abnormal role change that leads to colony loss/failure (AOP 184, as key event)
- Queen egg-laying decrease leads to colony loss/failure (AOP 185, as key event)

How it works:
Text from LaLone et al. (2017) Weight of evidence evaluation of a network of adverse outcome pathways linking activaiton of the nicotinic acetylcholine receptor in honey bees to colony death. Science of the Total Environment 584-585, 751-775:
"The characteristics evaluated to determine the strength/health of honey bee colonies, include adequate numbers of adult bees, presence of sealed and open brood, adequate amounts of stored pollen, nectar and sealed honey, the absence of pests and disease, and the presence of a queen that lays eggs in consistent and tight patterns, with limited eggless cells (Sagili and Burgett, 2011). If the colony is weakened by any one (or a combination) of these factors for an extended period, a critical point can be reached
that will lead to colony failure. Through honey bee population dynamics models, it has been demonstrated that loss of foragers leading to precocious foraging of young bees may restore the overall foraging capacity, but the brood rearing capacity of the colony might be reduced (Khoury et al., 2011). Further, as noted above, precocious foragers are less effective and resilient, causing the forager death rate to increase. The model predicts that sustained forager losses that reduce the force by two-thirds would place a colony at risk for failure (Khoury et al., 2011). Additionally, proper brood rearing is essential to the development of healthy adult bees."

How it is measured or detected:
Text from Table 2 in LaLone et al. (2017) Weight of evidence evaluation of a network of adverse outcome pathways linking activaiton of the nicotinic acetylcholine receptor in honey bees to colony death. Science of the Total Environment 584-585, 751-775:
"• Count number of adult bees, presence of sealed and open brood, assess amount of food stores by visual method or by weighing,
assess presence/absence of pests and disease, evaluate egg laying patterns of queen
• Brood care behavior can be evaluated by filming the brood nest and then recording nursing frequency, total nursing period per
hour, and average duration of nursing episodes for individual cells
• Cannibalism of brood can be detected by mapping eggs, larvae and pupae present on brood frames and noting developmental
stages for each individual, then inspecting daily for missing larvae
• Assess health of bee: dry weight, muscle development, protein content"

References:
LaLone, C.A., Villeneuve, D.L., Wu-Smart, J., Milsk, R.Y., Sappington, K., Garber, K.V., Housenger, J. and Ankley, G.T., 2017. Weight of evidence evaluation of a network of adverse outcome pathways linking activation of the nicotinic acetylcholine receptor in honey bees to colony death. STOTEN. 584-585, 751-775.
Sagili, R.R., Burgett, D.M., 2011. Evaluating honey bee colonies for pollination: a guide for
commercial growers and beekeepers. A Pacific Northwest Extension Publication. vol.
623, pp. 1–8.
Khoury, D.S.,Myerscough,M.R., Barron, A.B., 2011. A quantitativemodel of honey bee colony
population dynamics. PLoS One 6 (4), e18491.